CSF2RB (Homo sapiens): relations recorded in PhosphoSitePlus

CSF2RB has its phosphorylation controlled by LYN [PMID 7896837, 10329850, 10672044, 11823534].